# andrographolide
Type: synthetic organic

Targets:
1. TAS2R46 [TAS2R46] (agonist; pEC50 4.9; human; PMID 26406243)
2. TAS2R50 [TAS2R50] (agonist; pEC50 4.6; human; PMID 19817411)
3. TAS2R8 [TAS2R8] (agonist; pEC50 4.0; human; PMID 32330040)